Methylnaltrexone Drug Metabolism (SMP0130891)

Organism: Homo sapiens
Category: Metabolite Pathway / Metabolic

Summary
Methylnaltrexone is a drug that is not metabolized by the human body as determined by current research and biotransformer analysis. Methylnaltrexone passes through the liver and is then excreted from the body mainly through the kidney.

Proteins
Solute carrier organic anion transporter family member 1B1 (SLCO1B1, Q9Y6L6)

Compounds and other labels in the diagram
Liver

References
PMID 29126136, PMID 10358072, PMID 10601278, PMID 10644574